6-trans-3-oxo-tridecenoyl-CoA (cpd32002) in ModelSEED biochemistry

formula C34H52N7O18P3S, charge -4, mass 971.802; SMILES CCCCCC/C=C/CCC(=O)CC(=O)SCCNC(=O)CCNC(=O)[C@H](O)C(C)(C)COP(=O)([O-])OP(=O)([O-])OC[C@H]1O[C@@H](n2cnc3c(N)ncnc32)[C@H](O)[C@@H]1OP(=O)([O-])[O-]; InChIKey FDXHXLPCLXEYSU-HMXWSVNBSA-J

Synonyms: 6E-3-oxo-tridecenoyl-CoA

MetaCyc CPD-15676

Formed in:
- Acetyl-CoA + 4-trans-undecenoyl-CoA <=> CoA + 6-trans-3-oxo-tridecenoyl-CoA (rxn41118)
- NAD + (3R)-hydroxy, 6-trans-tridecenoyl-CoA <=> NADH + H+ + 6-trans-3-oxo-tridecenoyl-CoA (rxn41463)